AMP biosynthesis via de novo pathway in Escherichia coli O9:H4 (strain HS)

Class: Purine metabolism

Sub-pathway: AMP from IMP
Step 1 of 2: Adenylosuccinate synthetase, gene purA (EcHS_A4420), UniProt A8A7S2, EC 6.3.4.4
  IMP + L-aspartate + GTP = N(6)-(1,2-dicarboxyethyl)-AMP + GDP + phosphate + 2 H(+) [RHEA:15753]
  Cofactors: Mg(2+)
  Location: Cytoplasm
  Function: Plays an important role in the de novo pathway of purine nucleotide biosynthesis. Catalyzes the first committed step in the biosynthesis of AMP from IMP.
  Evidence for the pathway: by sequence model
